Organism: Mus musculus
Source: CORUM
Cell line: cardiomyocytes
Purification: coimmunoprecipitation
Reference: PMID 20610380

Subunits (3):
- Ank2 (ankyrin 2, brain): Ankyrin-2
- Kcnj11 (potassium inwardly rectifying channel, subfamily J, member 11): ATP-sensitive inward rectifier potassium channel 11
- Abcc9 (ATP-binding cassette, sub-family C member 9): ATP-binding cassette sub-family C member 9

Complex: Ank2-Kcnj11-Abcc9(splice variant 1) complex
Synonyms: Ankyrin-2-Kir6.2-Sur2a complex
Functions: potassium ion transmembrane transport
